MNXR154149: 9-methyl-3-oxo-decanoyl-ACP NADP oxidoreductase

Reaction: 9-methyl-3-hydroxy-decanoyl-ACP + NADP(+) = 9-methyl-3-oxo-decanoyl-ACP + NADPH
Not balanced or not checked.

The same reaction in each source database:
- BiGG 9M3OXPA (9-methyl-3-oxo-decanoyl-ACP NADP oxidoreductase): Nicotinamide adenine dinucleotide phosphate + 9-methyl-3-hydroxy-decanoyl-ACP = H+ + Nicotinamide adenine dinucleotide phosphate - reduced + 9-methyl-3-oxo-decanoyl-ACP
